Drug: Dobutamine (USAN/INN)
KEGG drug D03879

Properties
- Formula: C18H23NO3
- Exact mass: 301.1678
- Mol weight: 301.38

Efficacy
- Cardiotonic, beta1-Adrenergic receptor agonist

Targets
- ADRB1

Pathways of the targets
- Calcium signaling pathway (hsa04020)
- cGMP-PKG signaling pathway (hsa04022)
- cAMP signaling pathway (hsa04024)
- Neuroactive ligand-receptor interaction (hsa04080)
- Adrenergic signaling in cardiomyocytes (hsa04261)

Class
- Cardiovascular agent
- DG01703  Cardiotonic
- DG01699  Catecholamine cardiotonic
- DG01456  Adrenergic receptor agonist
- DG01455  beta-Adrenergic receptor agonist
- DG01451  beta1-Adrenergic receptor agonist
- DG01951  Catecholamine adrenergic receptor agonist

Classification
- Anatomical Therapeutic Chemical (ATC) classification > C CARDIOVASCULAR SYSTEM > C01 CARDIAC THERAPY > C01C CARDIAC STIMULANTS EXCL. CARDIAC GLYCOSIDES > C01CA Adrenergic and dopaminergic agents > C01CA07 Dobutamine
- Drug groups > Cardiovascular agent > DG01703  Cardiotonic > DG01699  Catecholamine cardiotonic > DG00216  Dobutamine
- Drug groups > Cardiovascular agent > DG01456  Adrenergic receptor agonist > DG01455  beta-Adrenergic receptor agonist > DG01451  beta1-Adrenergic receptor agonist > DG00216  Dobutamine
- Drug groups > Cardiovascular agent > DG01951  Catecholamine adrenergic receptor agonist > DG00216  Dobutamine
- Target-based classification of drugs > G Protein-coupled receptors > Rhodopsin family > Adrenaline > ADRB1

Comment
- Catecholamine derivative
- Same as: C06967
- ATC code: C01CA07
- Chemical structure group: DG00216
- Product (DG00216): D00632<JP/US>

Cross-references
- CAS: 34368-04-2
- PubChem: 17397963
- LigandBox: D03879
- NIKKAJI: J244.475E
